Organism: Homo sapiens

Receptors in cell-cell communication lists:
1. CYSLTR1 (Cysteinyl leukotriene receptor 1): listed by MEBOCOST, MetaLinksDB; metabolite receptor; metabolite activation; metabolite binding; score 990
2. CYSLTR2 (Cysteinyl leukotriene receptor 2): listed by MEBOCOST, MetaLinksDB; metabolite receptor; metabolite activation; metabolite binding; score 988
3. CXCR1 (C-X-C chemokine receptor type 1): listed by MetaLinksDB; metabolite activation
4. CXCR2 (C-X-C chemokine receptor type 2): listed by MetaLinksDB; metabolite activation
5. GPR17 (Uracil nucleotide/cysteinyl leukotriene receptor): listed by MetaLinksDB; metabolite binding; score 914
6. LTB4R2 (Leukotriene B4 receptor 2): listed by MetaLinksDB; metabolite binding; score 950
7. P2RY12 (P2Y purinoceptor 12): listed by MetaLinksDB; metabolite binding; score 997; metabolite activation

Ligand: Leukotriene E4